Pathway figure: Rap2B promotes proliferation, migration, and invasion of human breast cancer through calcium-related ERK1/2 signaling pathway
Paper: Rap2B promotes proliferation, migration, and invasion of human breast cancer through calcium-related ERK1/2 signaling pathway. Jiehui Di, et al. Sci Rep. 2015;5:12363. PMC4512009, F6
Automatic matches of the figure's words to Homo sapiens gene names (unchecked): RAP2B, MAPK1, MAPK3

Caption: Rap2B increases the intracellular calcium level, which subsequently phosphorylates the downstream target of ERK1/2, thereby promoting breast cancer cell proliferation, migration, and invasion in vitro. Together, it will support the novel notion that Rap2B promotes tumor cell proliferation, migration, and invasion via calcium-related ERK1/2 signaling pathway.
